Pathway figure: AQ-dependent quorum-sensing pathway in P
Paper: Review of Potential Pseudomonas Weaponry, Relevant to the Pseudomonas–Aspergillus Interplay, for the Mycology Community. Paulami Chatterjee, et al. J Fungi (Basel). 2020 Jun;6(2):81. PMC7345761, F2

Caption: AQ-dependent quorum-sensing pathway in P. aeruginosa—transformation of HHQ to PQS. Action of the PqsABCD proteins result in HHQ, which is converted to PQS by PqsH. Autoinduction occurs when either HHQ or PQS binds to PqsR and amplifies the expression of the pqsABCDE operon. PqsE is a putative metallohydrolase of unsettled enzymatic function targeting multiple downstream genes; its target appears to be the function of RhlR. Later studies have revealed the role of PqsE in HHQ biosynthesis. PqsE acts as thioesterase, hydrolyzing the biosynthetic intermediate 2-aminobenzoylacetyl-coenzyme A to form 2-aminobenzoylacetate, the precursor of HHQ []. PQS has additional functionalities as a potent iron chelator, which induces expression of the P. aeruginosa siderophores (pyoverdine and pyochelin). Filled arrows represent positive regulation, whereas blunted lines represent negative regulation []. AQ—alkyl quinolone, HHQ—2-heptyl-4-quinolone, PQS—Pseudomonas quinolone signal. Figure reproduced from Ilangovan et al., 2013 [].
